Anteisopentadecanoyllipoteichoic acid (n=24), linked, unsubstituted (cpd15753) in ModelSEED biochemistry

formula C117H228O135P24, charge -24, mass 4536.0

Formed in:
- 24 CDPglycerol + Diglucosyl-1,2 dianteisopentadecanoylglycerol <=> 24 CMP + 24 H+ + Anteisopentadecanoyllipoteichoic acid (n=24), linked, unsubstituted (rxn10296, EC 2.7.8.12)
Consumed in:
- 0.004866 Palmitoyllipoteichoic acid (n=24), linked, unsubstituted + 0.001122 Myristoyllipoteichoic acid (n=24), linked, unsubstituted + 0.001761 Stearoyllipoteichoic acid (n=24), linked, unsubstituted + 0.003687 Isoheptadecanoyllipoteichoic acid (n=24), linked, unsubstituted + 0.008667 Anteisoheptadecanoyllipoteichoic acid (n=24), linked, unsubstituted + 0.0005365 Isotetradecanoyllipoteichoic acid (n=24), linked, unsubstituted + 0.009356 Isopentadecanoyllipoteichoic acid (n=24), linked, unsubstituted + 0.01585 Anteisopentadecanoyllipoteichoic acid (n=24), linked, unsubstituted + 0.002264 Isohexadecanoyllipoteichoic acid (n=24), linked, unsubstituted + 0.002269 Palmitoyllipoteichoic acid (n=24), linked, glucose substituted + 0.0005201 Myristoyllipoteichoic acid (n=24), linked, glucose substituted + 0.0008257 Stearoyllipoteichoic acid (n=24), linked, glucose substituted + 0.001724 Isoheptadecanoyllipoteichoic acid (n=24), linked, glucose substituted + 0.004053 Anteisoheptadecanoyllipoteichoic acid (n=24), linked, glucose substituted + 0.0002488 Isotetradecanoyllipoteichoic acid (n=24), linked, glucose substituted + 0.00435 Isopentadecanoyllipoteichoic acid (n=24), linked, glucose substituted + 0.00737 Anteisopentadecanoyllipoteichoic acid (n=24), linked, glucose substituted + 0.001056 Isohexadecanoyllipoteichoic acid (n=24), linked, glucose substituted + 0.002032 Palmitoyllipoteichoic acid (n=24), linked, N-acetyl-D-glucosamine + 0.0004655 Myristoyllipoteichoic acid (n=24), linked, N-acetyl-D-glucosamine + 0.0007401 Stearoyllipoteichoic acid (n=24), linked, N-acetyl-D-glucosamine + 0.001545 Isoheptadecanoyllipoteichoic acid (n=24), linked, N-acetyl-D-glucosamine + 0.003631 Anteisoheptadecanoyllipoteichoic acid (n=24), linked, N-acetyl-D-glucosamine + 0.0002227 Isotetradecanoyllipoteichoic acid (n=24), linked, N-acetyl-D-glucosamine + 0.003895 Isopentadecanoyllipoteichoic acid (n=24), linked, N-acetyl-D-glucosamine + 0.006599 Anteisopentadecanoyllipoteichoic acid (n=24), linked, N-acetyl-D-glucosamine + 0.0009457 Isohexadecanoyllipoteichoic acid (n=24), linked, N-acetyl-D-glucosamine + 0.006441 Palmitoyllipoteichoic acid (n=24), linked, D-alanine substituted + 0.00148 Myristoyllipoteichoic acid (n=24), linked, D-alanine substituted + 0.002339 Stearoyllipoteichoic acid (n=24), linked, D-alanine substituted + 0.004889 Isoheptadecanoyllipoteichoic acid (n=24), linked, D-alanine substituted + 0.01149 Anteisoheptadecanoyllipoteichoic acid (n=24), linked, D-alanine substituted + 0.0007078 Isotetradecanoyllipoteichoic acid (n=24), linked, D-alanine substituted + 0.01236 Isopentadecanoyllipoteichoic acid (n=24), linked, D-alanine substituted + 0.02094 Anteisopentadecanoyllipoteichoic acid (n=24), linked, D-alanine substituted + 0.002997 Isohexadecanoyllipoteichoic acid (n=24), linked, D-alanine substituted <=> Lipoteichoic acid content (rxn10200)
- 24 UDP-glucose + Anteisopentadecanoyllipoteichoic acid (n=24), linked, unsubstituted <=> 24 UDP + 24 H+ + Anteisopentadecanoyllipoteichoic acid (n=24), linked, glucose substituted (rxn10305, EC 2.4.1.52)
- 24 UDP-N-acetylglucosamine + Anteisopentadecanoyllipoteichoic acid (n=24), linked, unsubstituted <=> 24 UDP + 24 H+ + Anteisopentadecanoyllipoteichoic acid (n=24), linked, N-acetyl-D-glucosamine (rxn10314, EC 2.7.8.-)
- 24 ATP + 24 D-Alanine + Anteisopentadecanoyllipoteichoic acid (n=24), linked, unsubstituted <=> 24 PPi + 24 AMP + 23 H+ + Anteisopentadecanoyllipoteichoic acid (n=24), linked, D-alanine substituted (rxn10323)
- 0.0001089 Anteisoheptadecanoyllipoteichoic acid (n=24), linked, unsubstituted + 0.0001102 Anteisopentadecanoyllipoteichoic acid (n=24), linked, unsubstituted <=> Anteisobranched, unsubstituted lipoteichoic acid (rxn12473)